Organism: Rattus norvegicus
Source: PhosphoSitePlus regulatory sites

Modified sites with a known effect (1):
- S174 phosphorylation: LDDLVSKsEVLGTQS | domain Synaptobrevin | function: molecular association, regulation; protein conformation | other binding: Other (disrupted) | note: inhibits binding to Dodecylphosphocholine | PMID 37380075

Protein: Ykt6 (YKT6 vesicular SNARE protein)
Protein type: EC 2.3.1.-; Endoplasmic reticulum; Membrane protein, integral; Transferase; Vesicle
UniProt: Q5EGY4
